FGF23 (Homo sapiens): relations recorded in PhosphoSitePlus

FGF23 has its phosphorylation controlled by FAM20C [PMID 24706917, 25195776].
FGF23 has its state changed by FAM20C [PMID 22582013, 24706917, 25195776, 25789606, 26091039].